Organism: Homo sapiens

Regulation collected from pathway and interaction resources:
1. KLRD1 (Natural killer cells antigen CD94) acts on [this gene product] [HPRD, Ramilowski2015, SPIKE; PMID 8046333, 16189514]
2. SRC (Proto-oncogene tyrosine-protein kinase Src) acts on [this gene product] [HPRD, PhosphoPoint, PhosphoSite, iPTMnet, phosphoELM; PMID 6304688]
3. Signalling regulators without a cited paper, each acts on [this gene product]: ERBB2 [Ramilowski2015]
4. Signalling regulators without a cited paper, each activates [this gene product]: LBR [Wang]
5. MYC (Myc proto-oncogene protein) inhibits (majority of sources) or activates [this gene product] [ExTRI, GEREDB, NTNU.Curated, SIGNOR, TRRUST, DoRothEA confidence D; PMID 1396976, 8206526, 8530149, 9839551]
6. CIITA (MHC class II transactivator) induces transcription of [this gene product] [TRRUST; PMID 11053628]
7. HIVEP2 (Transcription factor HIVEP2) induces transcription of [this gene product] [TRRUST, DoRothEA confidence D; PMID 1409593]
8. IRF8 (Interferon regulatory factor 8) represses transcription of [this gene product] [GOA; PMID 1460054]
9. MYCN (N-myc proto-oncogene protein) induces transcription of [this gene product] [TRRUST, DoRothEA confidence D; PMID 8895520]
10. Small molecules without a cited paper, each acts on [this gene product]: 10113978, 208908, 5426 [CancerDrugsDB]
11. Phosphorylation at Tyr344 by SRC [HPRD, PhosphoSite; PMID 6304688]
12. Binding partners, no direction known: ALK [HINT, SPIKE; PMID 29441070, 17145710]; ARHGEF4 [SPIKE; PMID 20936779]; ATF7IP [HPRD, SPIKE; PMID 15231748]; B2M [BioGRID, DIP, HINT, HPRD, IntAct, Lit-BM-17, SPIKE; PMID 12244049, 17057332, 10975842, 1525820, 8624812, 11738047, 11823531, 12391232, 12530975, 12939341, 14555655, 14734527, 15226359, 15494511, 15537660, 15657948, 15713487, 15849183, 16081817, 16148129, 16186824, 16221670, 16275762, 16951352, 16963442, 17259989, 18270323, 18540051, 18549801, 18650441, 19139173, 19167249, 19617632, 20064448, 20212169, 20483993, 20566715, 20616031, 20934997, 21280120, 22020283, 22140258, 22323539, 22343629, 22645359, 22722860, 23161907, 23236061, 23521884, 23569211, 23749632, 24018270, 2450918, 24509977, 24563253, 24600035, 24759101, 24829406, 25028510, 25355921, 25452463, 25480565, 25808313, 25855358, 26748477, 26983786, 27045007, 27638468, 27649529, 28218747, 28552904, 28615212, 28686208, 29437277, 29441070, 29531227, 29735483, 30053426, 30315122, 30410026, 30575715, 31226552, 31296658, 31601650, 31740583, 32117305, 32404419, 32817371, 33945786, 33961781, 34244493, 34489470, 35310951, 35964029, 36115831, 36477533, 36897229, 37217466, 37296297, 37353482, 37596268, 37811811, 38684663, 38742159, 3878413, 8624811, 8976183, 9878435, 25740999, 26186194, 26439010, 16189514]; HLA-A [HINT, IntAct, SPIKE; PMID 17353931, 33961781, 17145710]; [this gene product] [HINT, HPRD; PMID 12391232, 12853576, 1525820, 16186824, 19139173, 19167249, 19617632, 20483993, 22140258, 24829406, 25808313, 29735483, 33945786, 34489470, 38684663, 3878413, 9531263, 9878435]; HLA-C [HINT, IntAct, SPIKE; PMID 17353931, 33961781, 17145710]; IGKC [HINT, Lit-BM-17; PMID 18549801, 22020283, 24563253, 25480565, 25740999, 27045007]; MAGEA1 [HPRD, SPIKE; PMID 10363990, 16189514]; MT-CO2 [HINT, SPIKE; PMID 17353931, 22722860, 17145710]; TAPBP [HINT, Wang; PMID 33961781, 36115831]

Intercellular roles and location: adhesion, cell adhesion, cell surface, cell surface ligand, extracellular, intracellular, ligand, plasma membrane, plasma membrane transmembrane, transmembrane, transmembrane predicted

Target: HLA-B
Identifier: P01889
Protein name: HLA class I histocompatibility antigen, B alpha chain